gamma-L-Glutamyl-L-cysteine
KEGG compound C00669
Also called: L-gamma-Glutamylcysteine; 5-L-Glutamyl-L-cysteine; gamma-Glutamylcysteine

Properties:
Formula: C8H14N2O5S
Exact mass: 250.0623
Mol weight: 250.27

Reactions:
ATP + gamma-L-Glutamyl-L-cysteine + Glycine <=> ADP + Orthophosphate + Glutathione (R00497, EC 6.3.2.3)
ATP + L-Glutamate + L-Cysteine <=> ADP + Orthophosphate + gamma-L-Glutamyl-L-cysteine (R00894, EC 6.3.2.2)
ATP + gamma-L-Glutamyl-L-cysteine + beta-Alanine <=> ADP + Orthophosphate + gamma-L-Glutamyl-L-cysteinyl-beta-alanine (R02741, EC 6.3.2.23)
2 gamma-L-Glutamyl-L-cysteine + NADP+ <=> Bis-gamma-glutamylcystine + NADPH + H+ (R02742, EC 1.8.1.13)
gamma-L-Glutamyl-L-cysteine <=> 5-Oxoproline + L-Cysteine (R02743, EC 4.3.2.9)
Hercynine + gamma-L-Glutamyl-L-cysteine + Oxygen <=> gamma-L-Glutamyl-S-(hercyn-2-yl)-L-cysteine S-oxide + H2O (R11013, EC 1.14.99.50)

Pathways:
Histidine metabolism (map00340)
Glutathione metabolism (map00480)
Metabolic pathways (map01100)
Biosynthesis of secondary metabolites (map01110)
Biosynthesis of cofactors (map01240)
Ferroptosis (map04216)

Modules:
Glutathione biosynthesis, glutamate => glutathione (M00118)
Ergothioneine biosynthesis, bacteria, histidine => ergothioneine (M01062)

Cross-references:
CAS: 636-58-8
PubChem: 3938
ChEBI: 17515
KNApSAcK: C00007507
PDB-CCD: 3GC[PDBj]
J-GLOBAL: J40.069F
